Organism: Escherichia coli (strain 55989 / EAEC)

Sub-pathway: 5-amino-1-(5-phospho-D-ribosyl)imidazole from N(2)-formyl-N(1)-(5-phospho-D-ribosyl)glycinamide
Step 2 of 2: Phosphoribosylformylglycinamidine cyclo-ligase, gene purM (EC55989_2784), UniProt B7LCN9, EC 6.3.3.1
  2-formamido-N(1)-(5-O-phospho-beta-D-ribosyl)acetamidine + ATP = 5-amino-1-(5-phospho-beta-D-ribosyl)imidazole + ADP + phosphate + H(+) [RHEA:23032]
  Location: Cytoplasm
  Evidence for the pathway: by sequence model

Sub-pathway: 5-amino-1-(5-phospho-D-ribosyl)imidazole-4-carboxamide from 5-amino-1-(5-phospho-D-ribosyl)imidazole-4-carboxylate
Step 1 of 2: Phosphoribosylaminoimidazole-succinocarboxamide synthase, gene purC (EC55989_2759), UniProt B7LCL4, EC 6.3.2.6
  5-amino-1-(5-phospho-D-ribosyl)imidazole-4-carboxylate + L-aspartate + ATP = (2S)-2-[5-amino-1-(5-phospho-beta-D-ribosyl)imidazole-4-carboxamido]succinate + ADP + phosphate + 2 H(+) [RHEA:22628]
  Evidence for the pathway: by sequence model

Sub-pathway: 5-formamido-1-(5-phospho-D-ribosyl)imidazole-4-carboxamide from 5-amino-1-(5-phospho-D-ribosyl)imidazole-4-carboxamide (10-formyl THF route)
Step 1 of 1: Bifunctional purine biosynthesis protein PurH, gene purH (EC55989_4491), UniProt B7LAV3, EC 2.1.2.3, 3.5.4.10
  (6R)-10-formyltetrahydrofolate + 5-amino-1-(5-phospho-beta-D-ribosyl)imidazole-4-carboxamide = 5-formamido-1-(5-phospho-D-ribosyl)imidazole-4-carboxamide + (6S)-5,6,7,8-tetrahydrofolate [RHEA:22192]
  IMP + H2O = 5-formamido-1-(5-phospho-D-ribosyl)imidazole-4-carboxamide [RHEA:18445]
  Evidence for the pathway: by sequence model

Sub-pathway: IMP from 5-formamido-1-(5-phospho-D-ribosyl)imidazole-4-carboxamide
Step 1 of 1: Bifunctional purine biosynthesis protein PurH, gene purH (EC55989_4491), UniProt B7LAV3, EC 2.1.2.3, 3.5.4.10
  (6R)-10-formyltetrahydrofolate + 5-amino-1-(5-phospho-beta-D-ribosyl)imidazole-4-carboxamide = 5-formamido-1-(5-phospho-D-ribosyl)imidazole-4-carboxamide + (6S)-5,6,7,8-tetrahydrofolate [RHEA:22192]
  IMP + H2O = 5-formamido-1-(5-phospho-D-ribosyl)imidazole-4-carboxamide [RHEA:18445]
  Evidence for the pathway: by sequence model

Pathway: IMP biosynthesis via de novo pathway (purine metabolism) in Escherichia coli (strain 55989 / EAEC).
